BCR: innate immunity interactions
Curated in InnateDB. Organism: Homo sapiens.

- BCR interacts with CSF2RB (physical association). anti bait coimmunoprecipitation, hematopoietic progenitor cell, PMID 8758906
- BCR physically interacts with ERBB2IP (physical interaction). peptide array, PMID 15123239; gst pull down, kidney cell line, PMID 15123239; coimmunoprecipitation, epithelial cell, gastric cancer cell line, PMID 15123239; unspecified method, PMID 15123239
- Phosphorylation of CSF2RB by BCR (phosphorylation reaction; BCR as enzyme, CSF2RB as enzyme target). protein kinase assay, hematopoietic progenitor cell, PMID 8758906